SLC10A4 (Homo sapiens): relations recorded in Comparative Toxicogenomics Database
Gene-to-gene relations here were derived automatically, often by joining two papers through a shared chemical. They need not mean that one gene acts on the other.

SLC10A4 has its expression controlled by NOG [PMID 27188386].
SLC10A4 has its state changed by CXCL8 [PMID 25435355, 28238931]; HSPA1A [PMID 25435355, 31730894].
SLC10A4 is affected by 2-methylcholine [PMID 21179406]; Arsenic [PMID 25304211]; CH-223191 [PMID 29704546]; Copper [PMID 20971185]; N(alpha)-methyl-L-tryptophan [PMID 31054353]; Resveratrol [PMID 23557933]; aflatoxin B1 [PMID 27153756]; all-trans-retinoic acid [PMID 21934132, 23724009]; benzo[a]pyrene [PMID 25435355, 27901495]; cobalt dichloride [PMID 22941251]; dorsomorphin [PMID 27188386]; entinostat [PMID 26272509, 27188386]; folic acid [PMID 21867686]; mercury dibromide [PMID 26272509, 27188386]; methylmercury chloride [PMID 28001369]; nickel sulfate [PMID 22714537]; p-chloromercuribenzoic acid [PMID 26272509, 27188386]; rotenone [PMID 29955902]; sodium arsenite [PMID 22714537]; trichostatin A [PMID 24935251]; triclosan [PMID 30510588]; valproic acid [PMID 23179753, 24383497, 24935251, 25979313, 26272509, 27188386 and 2 more].